EC 1.1.1.425: levoglucosan dehydrogenase (BRENDA)
Reaction: levoglucosan + NAD+ = 3-dehydrolevoglucosan + NADH + H+
Class: Oxidoreductases > Acting on the CH-OH group of donors > With NAD+ or NADP+ as acceptor
Synonyms: 1,6-anhydro-beta-D-glucose dehydrogenase, Asphe3_10730, LgdA, LgdH

Protein in Arthrobacter sp. I-552: studied in [Nakahara 1994]
Natural substrates and products in Arthrobacter sp. I-552: levoglucosan + NAD+ -> 3-dehydrolevoglucosan + NADH + H+ [Nakahara 1994]; the reaction follows a sequential mechanism. Catalytic activity is specific for levoglucosan and NAD+. Poor substrates: ribose and glucose [Nakahara 1994]; sorbose + NAD+ -> ? + NADH + H+ [Nakahara 1994]; xylose + NAD+ -> ? + NADH + H+ [Nakahara 1994]
Substrates and products in Arthrobacter sp. I-552: the reaction follows a sequential mechanism. Catalytic activity is specific for levoglucosan and NAD+. Poor or no substrates: ribose and glucose, mannose, galactose, fructose, fucose, rhamnose, galactosan, sedoheptulosan [Nakahara 1994]
Cofactors in Arthrobacter sp. I-552: NAD+ [Nakahara 1994]
Inhibitors (-) in Arthrobacter sp. I-552: 4-chloromercuribenzoate (1 mM, complete loss of activity) [Nakahara 1994]; Cd2+ (1 mM, about 30% residual activity) [Nakahara 1994]; Cu2+ (1 mM, about 30% residual activity) [Nakahara 1994]; not inhibitory at 1 mM: Mg2+, Ca2+, K+, Na+, iodoacetic acid, EDTA, o-phenanthroline, ferricyanide [Nakahara 1994]
KM in Arthrobacter sp. I-552: 0.47 mM for NAD+ (pH 9, 40°C) [Nakahara 1994]; 14 mM for levoglucosan (pH 9, 40°C) [Nakahara 1994]
kcat in Arthrobacter sp. I-552: 333 s-1 for levoglucosan (pH 9, 40°C) [Nakahara 1994]
Subunits in Arthrobacter sp. I-552: oligomer (x * 28000 plus x * 21000, SDS-PAGE) [Nakahara 1994]
Molecular weight in Arthrobacter sp. I-552: 290000 Da (gel filtration) [Nakahara 1994]
pH optimum in Arthrobacter sp. I-552: 9 [Nakahara 1994]
Temperature optimum in Arthrobacter sp. I-552: 40 °C (assay at) [Nakahara 1994]; 50 °C (optimum temperature) [Nakahara 1994]

Protein in Pseudarthrobacter phenanthrenivorans: lgdh (F0M433) [Sugiura 2018]
Substrates and products in Pseudarthrobacter phenanthrenivorans: 3-dehydrolevoglucosan + NADH + H+ <=> levoglucosan + NAD+ [Sugiura 2018]; levoglucosan + NAD+ <=> 3-dehydrolevoglucosan + NADH + H+ [Sugiura 2018]; about 4% of the activity with levoglucosan with L-sorbose and 1,5-anhydro-D-glucitol [Sugiura 2018]
Cofactors in Pseudarthrobacter phenanthrenivorans: NAD+ [Sugiura 2018]; NADH [Sugiura 2018]
Specific activity in Pseudarthrobacter phenanthrenivorans: 0.65 µmol/min/mg (substrate 1,5-anhydro-D-glucitol, pH 8.5, 40°C) [Sugiura 2018]; 0.73 µmol/min/mg (substrate L-sorbose, pH 8.5, 40°C) [Sugiura 2018]; 17.8 µmol/min/mg (substrate levosan, pH 8.5, 40°C) [Sugiura 2018]
Subunits in Pseudarthrobacter phenanthrenivorans: tetramer (4 * 42000, SDS-PAGE, 4 * 44280, calculated from sequence) [Sugiura 2018]
Molecular weight in Pseudarthrobacter phenanthrenivorans: 135000 Da (gel filtration) [Sugiura 2018]
Crystal structure in Pseudarthrobacter phenanthrenivorans: structures of LgdH in the apo and complex forms with NADH, NADH plus levoglucosan, and NADH plus L-sorbose. LgdH has a typical fold of Gfo/Idh/MocA family proteins. The active site recognizes the levoglucosan molecule with six hydrogen bonds, and the C3 atom of levoglucosan is closely located to the C4 atom of NADH nicotinamide [Sugiura 2018]
Cloning in Pseudarthrobacter phenanthrenivorans: expression in Escherichia coli [Sugiura 2018]
Names used in Pseudarthrobacter phenanthrenivorans: Asphe3_10730 [Sugiura 2018]; LgdH [Sugiura 2018]

Protein in Bacillus smithii: studied in [Kuritani 2020]
Natural substrates and products in Bacillus smithii: 3-dehydrolevoglucosan + NADH + H+ <=> levoglucosan + NAD+ [Kuritani 2020]; levoglucosan + NAD+ <=> 3-dehydrolevoglucosan + NADH + H+ [Kuritani 2020]
Specific activity in Bacillus smithii: 1.32 µmol/min/mg (substrate levoglucosan, pH 7.5, 30°C) [Kuritani 2020]; 6 µmol/min/mg (substrate 3-dehydrolevoglucosan, pH 7.5, 30°C) [Kuritani 2020]
Function in Bacillus smithii: metabolism (in the metabolic pathway from levoglucosan to glucose, LgdA (LGDH) catalyzes 3-dehydrogenation of levoglucosan to produce 3-keto-levoglucosan, which undergoes beta-elimination of 3-keto-levoglucosan by LgdB1, followed by hydration to produce 3-keto-D-glucose by LgdB2. Next, LgdC reduces 3-keto-D-glucose to glucose) [Kuritani 2020]
Subunits in Bacillus smithii: x * 44000, SDS-PAGE [Kuritani 2020]
Cloning in Bacillus smithii: expression in Escherichia coli [Kuritani 2020]
Names used in Bacillus smithii: LgdA [Kuritani 2020]; LgdH [Kuritani 2020]

Protein in Pseudarthrobacter phenanthrenivorans DSM 18606: lgdh (F0M433) [Sugiura 2018]
Substrates and products in Pseudarthrobacter phenanthrenivorans DSM 18606: 3-dehydrolevoglucosan + NADH + H+ <=> levoglucosan + NAD+ [Sugiura 2018]; levoglucosan + NAD+ <=> 3-dehydrolevoglucosan + NADH + H+ [Sugiura 2018]; about 4% of the activity with levoglucosan with L-sorbose and 1,5-anhydro-D-glucitol [Sugiura 2018]

Protein in Bacillus smithii S-2701M: studied in [Kuritani 2020]
Natural substrates and products in Bacillus smithii S-2701M: 3-dehydrolevoglucosan + NADH + H+ <=> levoglucosan + NAD+ [Kuritani 2020]; levoglucosan + NAD+ <=> 3-dehydrolevoglucosan + NADH + H+ [Kuritani 2020]

References:
[Nakahara 1994] Nakahara, K.; Kitamura, Y.; Yamagishi, Y.; Shoun, H.; Yasui, T. Levoglucosan dehydrogenase involved in the assimilation of levoglucosan in Arthrobacter sp. I-552 (1994), Biosci. Biotechnol. Biochem., 58, 2193-2196 .
[Sugiura 2018] Sugiura, M.; Nakahara, M.; Yamada, C.; Arakawa, T.; Kitaoka, M.; Fushinobu, S. Identification, functional characterization, and crystal structure determination of bacterial levoglucosan dehydrogenase (2018), J. Biol. Chem., 293, 17375-17386 .
[Kuritani 2020] Kuritani, Y.; Sato, K.; Dohra, H.; Umemura, S.; Kitaoka, M.; Fushinobu, S.; Yoshida, N. Conversion of levoglucosan into glucose by the coordination of four enzymes through oxidation, elimination, hydration, and reduction (2020), Sci. Rep., 10, 20066 .